CETN1 (Homo sapiens): relations recorded in PhosphoSitePlus

CETN1 has its phosphorylation controlled by CSNK2A1 [PMID 24918055].